4-Hydroxy-4-(4-hydroxyphenyl)-butan-2-one <=> 4-Hydroxycinnamoylmethane + H2O
KEGG reaction R13079

Equation:
4-Hydroxy-4-(4-hydroxyphenyl)-butan-2-one <=> 4-Hydroxycinnamoylmethane + H2O

Compounds:
H2O (C00001, H2O)
4-Hydroxycinnamoylmethane (C12088, C10H10O2)
4-Hydroxy-4-(4-hydroxyphenyl)-butan-2-one (C22572, C10H12O3)

Substrate-product pairs:
4-Hydroxycinnamoylmethane / 4-Hydroxy-4-(4-hydroxyphenyl)-butan-2-one (RC01828)

Pathways:
Degradation of flavonoids (map00946)

Orthologs:
naringenin degradation protein FdeI (fdeI, K26185)

Comment:
unclear reaction

References:
Maria Marin A et al. Genetic and functional characterization of a novel meta-pathway for degradation of naringenin in Herbaspirillum seropedicae SmR1. Environ Microbiol 18:4653-4661 (2016) PMID:27059806
